lactosylceramide 1,3-N-acetyl-beta-D-glucosaminyltransferase
Rhea reaction RHEA:13905

Enzyme classification: EC 2.4.1.206, lactosylceramide 1,3-N-acetyl-beta-D-glucosaminyltransferase
Equation: a beta-D-Gal-(1->4)-beta-D-Glc-(1<->1)-Cer(d18:1(4E)) + UDP-N-acetyl-alpha-D-glucosamine = a beta-D-GlcNAc-(1->3)-beta-D-Gal-(1->4)-beta-D-Glc-(1<->1)-Cer(d18:1(4E)) + UDP + H(+)
Participants:
- a beta-D-Gal-(1->4)-beta-D-Glc-(1<->1)-Cer(d18:1(4E)) [β-D-galactosyl-(1→4)-β-D-glucosyl-(1↔1)-N-acylsphingosine]: CHEBI:17950; formula C31H56NO13R, charge 0; SMILES *C(=O)N[C@@H](CO[C@@H]1O[C@H](CO)[C@@H](O[C@@H]2O[C@H](CO)[C@H](O)[C@H](O)[C@H]2O)[C@H](O)[C@H]1O)[C@H](O)/C=C/CCCCCCCCCCCCC
- UDP-N-acetyl-alpha-D-glucosamine [UDP-N-acetyl-α-D-glucosamine(2−)]: CHEBI:57705; formula C17H25N3O17P2, charge -2; SMILES CC(=O)N[C@H]1[C@@H](OP(=O)([O-])OP(=O)([O-])OC[C@H]2O[C@@H](n3ccc(=O)[nH]c3=O)[C@H](O)[C@@H]2O)O[C@H](CO)[C@@H](O)[C@@H]1O
- a beta-D-GlcNAc-(1->3)-beta-D-Gal-(1->4)-beta-D-Glc-(1<->1)-Cer(d18:1(4E)) [N-acetyl-β-D-glucosaminyl-(1→3)-β-D-galactosyl-(1→4)-β-D-glucosylceramide(d18:1(4E))]: CHEBI:17103; formula C39H69N2O18R, charge 0; SMILES *C(=O)N[C@@H](CO[C@@H]1O[C@H](CO)[C@@H](O[C@@H]2O[C@H](CO)[C@H](O)[C@H](O[C@@H]3O[C@H](CO)[C@@H](O)[C@H](O)[C@H]3NC(C)=O)[C@H]2O)[C@H](O)[C@H]1O)[C@H](O)/C=C/CCCCCCCCCCCCC
- UDP [UDP(3−)]: CHEBI:58223; formula C9H11N2O12P2, charge -3; SMILES O=c1ccn([C@@H]2O[C@H](COP(=O)([O-])OP(=O)([O-])[O-])[C@@H](O)[C@H]2O)c(=O)[nH]1
- H(+) [hydron]: CHEBI:15378; formula H, charge 1; SMILES [H+]
Reaction SMILES (left to right): *C(=O)N[C@@H](CO[C@@H]1O[C@H](CO)[C@@H](O[C@@H]2O[C@H](CO)[C@H](O)[C@H](O)[C@H]2O)[C@H](O)[C@H]1O)[C@H](O)/C=C/CCCCCCCCCCCCC.CC(=O)N[C@H]1[C@@H](OP(=O)([O-])OP(=O)([O-])OC[C@H]2O[C@@H](N3C=CC(=O)NC3=O)[C@H](O)[C@@H]2O)O[C@H](CO)[C@@H](O)[C@@H]1O>>*C(=O)N[C@@H](CO[C@@H]1O[C@H](CO)[C@@H](O[C@@H]2O[C@H](CO)[C@H](O)[C@H](O[C@@H]3O[C@H](CO)[C@@H](O)[C@H](O)[C@H]3NC(C)=O)[C@H]2O)[C@H](O)[C@H]1O)[C@H](O)/C=C/CCCCCCCCCCCCC.O=C1C=CN([C@@H]2O[C@H](COP(=O)([O-])OP(=O)([O-])[O-])[C@@H](O)[C@H]2O)C(=O)N1.[H+]
Status: approved, chemically balanced.
Gene Ontology function: GO:0047256 lactosylceramide 1,3-N-acetyl-beta-D-glucosaminyltransferase activity
Cross-references: Reactome R-HSA-9846501.2; MetaCyc 2.4.1.206-RXN; KEGG R04493
Specific form of: a beta-D-galactosyl-(1->4)-beta-D-glucosyl-(1<->1)-ceramide + UDP-N-acetyl-alpha-D-glucosamine = beta-D-GlcNAc-(1->3)-beta-D-Gal-(1->4)-beta-D-Glc-(1<->1)-ceramide + UDP + H(+) (RHEA:61064)

Enzymes curated in Swiss-Prot (9 proteins, 7 organisms):
- Homo sapiens (Human): B3GNT5, Lactosylceramide 1,3-N-acetyl-beta-D-glucosaminyltransferase (Q9BYG0; physiological direction left-to-right; experimental; PMID:11283017, PMID:11384981)
- Mus musculus (Mouse): B3gnt5, Lactosylceramide 1,3-N-acetyl-beta-D-glucosaminyltransferase (Q8BGY6; physiological direction left-to-right; experimental; PMID:11384981)
- Danio rerio (Zebrafish) (Brachydanio rerio): b3gnt5b, Lactosylceramide 1,3-N-acetyl-beta-D-glucosaminyltransferase B (Q5XJP0; physiological direction left-to-right; by similarity); b3gnt5a, Lactosylceramide 1,3-N-acetyl-beta-D-glucosaminyltransferase A (Q7T3S5; physiological direction left-to-right; by similarity)
- Rattus norvegicus (Rat): B3gnt5, Lactosylceramide 1,3-N-acetyl-beta-D-glucosaminyltransferase (Q99NB2; physiological direction left-to-right; by similarity)
- Sus scrofa (Pig): B3GNT5, Lactosylceramide 1,3-N-acetyl-beta-D-glucosaminyltransferase (Q864U8; physiological direction left-to-right; by similarity)
- Xenopus laevis (African clawed frog): b3gnt5-a, Lactosylceramide 1,3-N-acetyl-beta-D-glucosaminyltransferase A (Q5HZL5; physiological direction left-to-right; by similarity); b3gnt5-b, Lactosylceramide 1,3-N-acetyl-beta-D-glucosaminyltransferase B (Q6DE15; physiological direction left-to-right; by similarity)
- Xenopus tropicalis (Western clawed frog) (Silurana tropicalis): b3gnt5, Lactosylceramide 1,3-N-acetyl-beta-D-glucosaminyltransferase (Q6P3P5; physiological direction left-to-right; by similarity)

Literature: PMID:11283017, PMID:1901591, PMID:1825612, PMID:11384981
